Enzyme: 7alpha-hydroxysteroid dehydrogenase
EC 1.1.1.159
Class: Oxidoreductases > Acting on the CH-OH group of donors > With NAD+ or NADP+ as acceptor
Systematic name: 7alpha-hydroxysteroid:NAD+ 7-oxidoreductase
Also called: 7alpha-hydroxy steroid dehydrogenase; 7alpha-HSDH

Reaction
  cholate + NAD+ = 3alpha,12alpha-dihydroxy-7-oxo-5beta-cholan-24-oate + NADH + H+

Reactions in KEGG
  Cholic acid + NAD+ <=> 7-Oxodeoxycholate + NADH + H+ (R02792)

Substrates
  cholate; NAD+

Products
  3alpha,12alpha-dihydroxy-7-oxo-5beta-cholan-24-oate; NADH; H+

Pathways
  Secondary bile acid biosynthesis (map00121)

Comment
  Catalyses the oxidation of the 7alpha-hydroxy group of bile acids and alcohols both in their free and conjugated forms. The Bacteroides fragilis and Clostridium enzymes can also utilize NADP+.

Orthologs
  7-alpha-hydroxysteroid dehydrogenase (hdhA, K00076): E. coli hdhA

History
  EC 1.1.1.159 created 1976, modified 1980

References
  Haslewood ES and Haslewood GA. The specificity of a 7 alpha-hydroxy steroid dehydrogenase from Escherichia coli. Biochem J 157:207-10 (1976) PMID:786279
  MacDonald IA and Roach PD. Bile induction of 7 alpha- and 7 beta-hydroxysteroid dehydrogenases in Clostridium absonum. Biochim Biophys Acta 665:262-9 (1981) PMID:6945134
  Macdonald IA et al. 7Alpha-hydroxysteroid dehydrogenase from Escherichia coli B: preliminary studies. Biochim Biophys Acta 309:243-53 (1973) PMID:4581498
  Macdonald IA et al. NAD- and NADP-dependent 7alpha-hydroxysteroid dehydrogenases from bacteroides fragilis. Biochim Biophys Acta 384:12-24 (1975) PMID:236764
